fascaplysine
Homo sapiens, Comparative Toxicogenomics Database, MeSH C069346

Fascaplysine analog results in decreased expression of protein:
- AKT1, CDK2, FLT1, HIF1A, KDR, MMP2, MMP9, MTOR, NOS3, PIK3CA (PMID 28756150)

Fascaplysine analog results in increased cleavage of protein:
- CASP3, PARP1 (PMID 28756150)

Fascaplysine analog results in decreased phosphorylation of protein:
- EIF4E, RPS6KB1 (PMID 28756150)

Effects on cell and tissue processes:
- fascaplysine analog inhibits the reaction [VEGFA protein results in increased angiogenesis], in Breast, Cell Line, Tumor (PMID 28756150)
- fascaplysine analog results in increased apoptotic process, in Breast, Cell Line, Tumor, Cell Nucleus (PMID 28756150)
- fascaplysine analog results in increased autophagy, in Breast, Cell Line, Tumor (PMID 28756150)
- fascaplysine analog results in decreased cell population proliferation, in Breast, Cell Line, Tumor (PMID 28756150)
- fascaplysine analog results in decreased cell population proliferation, in MCF-7 Cells (PMID 28756150)
- perifosine inhibits the reaction [fascaplysine analog results in decreased cell population proliferation], in Breast, Cell Line, Tumor (PMID 28756150)
- Sunitinib inhibits the reaction [fascaplysine analog results in decreased cell population proliferation], in Breast, Cell Line, Tumor (PMID 28756150)
- VEGFA protein affects the reaction [fascaplysine analog results in decreased cell population proliferation], in MCF-7 Cells (PMID 28756150)
- fascaplysine analog inhibits the reaction [VEGFA protein results in increased positive regulation of blood vessel endothelial cell proliferation involved in sprouting angiogenesis], in Human Umbilical Vein Endothelial Cells (PMID 28756150)
- fascaplysine analog affects regulation of mitochondrial membrane potential, in Breast, Cell Line, Tumor (PMID 28756150)
- fascaplysine analog inhibits the reaction [VEGFA protein results in increased tube formation], in Human Umbilical Vein Endothelial Cells (PMID 28756150)
- fascaplysine analog inhibits the reaction [VEGFA protein results in increased wound healing, spreading of cells], in Breast, Cell Line, Tumor (PMID 28756150)
